MNXR105784: Y+LAT2 Utilized transport

Reaction: L-threonine (MNXM142) [side 1] + Na(+) (MNXM27) [side 1] + glycine (MNXM29) [side 2] = L-threonine (MNXM142) [side 2] + Na(+) (MNXM27) [side 2] + glycine (MNXM29) [side 1]
Mass and charge balanced. Transport between compartments.
Compounds:
- L-threonine (MNXM142; chebi:57926), C4H9NO3, charge 0, SMILES C[C@@H](O)[C@H]([NH3+])C(=O)[O-]
- Na(+) (MNXM27; chebi:29101), Na, charge 1, SMILES [Na+]
- glycine (MNXM29; chebi:57305), C2H5NO2, charge 0, SMILES [NH3+]CC(=O)[O-]

The same reaction in each source database:
- BiGG r1867 (Y+LAT2 Utilized transport): Sodium [cytosol] + L-Threonine [cytosol] + Glycine [extracellular] = Glycine [cytosol] + Sodium [extracellular] + L-Threonine [extracellular]
- VMH r1867: Sodium [extracellular] + Glycine [cytosol] + L-threonine [extracellular] => Sodium [cytosol] + Glycine [extracellular] + L-threonine [cytosol]
